Ortholog: pteridine reductase
KEGG ortholog K03793
Symbol: PTR1
EC: 1.5.1.33

Reactions catalysed
  Tetrahydrobiopterin + 2 NADP+ <=> Biopterin + 2 NADPH + 2 H+ (R01812)
  Tetrahydrobiopterin + NADP+ <=> 7,8-Dihydrobiopterin + NADPH + H+ (R11765)
  7,8-Dihydrobiopterin + NADP+ <=> Biopterin + NADPH + H+ (R12644)

Pathways
  Folate biosynthesis (map00790)
  Metabolic pathways (map01100)
  Biosynthesis of cofactors (map01240)

Functional classification
  Enzymes > 1. Oxidoreductases > 1.5  Acting on the CH-NH group of donors > 1.5.1  With NAD+ or NADP+ as acceptor > 1.5.1.33  pteridine reductase

Cross-references
  COG: COG1028
  GO: 0047040

References
  Nare B et al. The roles of pteridine reductase 1 and dihydrofolate reductase-thymidylate synthase in pteridine metabolism in the protozoan parasite Leishmania major. J Biol Chem 272:13883-91 (1997) PMID:9153248
